EC 1.13.11.73: methylphosphonate synthase (BRENDA)
Reaction: 2-hydroxyethylphosphonate + O2 = methylphosphonate + HCO3-
Class: Oxidoreductases > Acting on single donors with incorporation of molecular oxygen (oxygenases) > With incorporation of two atoms of oxygen
Synonyms: methylphosphonate synthase, mpnS
BRENDA pathways: non-pathway related
MetaCyc pathways: methylphosphonate biosynthesis

Protein:
- Nitrosopumilus maritimus, Streptomyces viridochromogenes [Cooke 2012, Metcalf 2012, Peck 2015, Peck 2017]
- mpnS (A9A1T2); Nitrosopumilus maritimus [Yan 2020, Wang 2019]

Reaction and mechanism:
- 2-hydroxyethylphosphonate + O2 = methylphosphonate + HCO3- (catalytic mechanism); Streptomyces viridochromogenes [Peck 2015]
- 2-hydroxyethylphosphonate + O2 = methylphosphonate + HCO3- (initial substrate oxidation by a ferric-superoxo-intermediate and a second oxidation by a ferryl species, catalytic mechanism, detailed overview); Nitrosopumilus maritimus [Peck 2017]

Natural substrates and products:
- 2-hydroxyethylphosphonate + O2 -> methylphosphonate + HCO3-; Streptomyces viridochromogenes, Nitrosopumilus maritimus [Peck 2015, Yan 2020, Wang 2019]
- 2-hydroxyethylphosphonate + O2 => methylphosphonate + HCO3-; Nitrosopumilus maritimus [Peck 2017]

Substrates and products:
- (R)-2-hydroxyethylphosphonate + O2 -> methylphosphonate + HCO3-; Nitrosopumilus maritimus [Cooke 2012]
- (S)-2-hydroxyethylphosphonate + O2 -> methylphosphonate + HCO3-; Nitrosopumilus maritimus [Cooke 2012]
- 2-hydroxyethylphosphonate + O2 -> methylphosphonate + HCO3- (enzyme catalyzes the asymmetric oxidation of hydroxyethylphosphonate, with all four electrons being derived from the C-2 carbon); Nitrosopumilus maritimus [Metcalf 2012]
- 2-hydroxyethylphosphonate + O2 -> methylphosphonate + HCO3- (stereospecific hydrogen transfer of the pro-R hydrogen at C2 of the substrate to the methyl group of methylphosphonate. Neither hydrogen transfer is rate limiting under saturating substrate conditions); Nitrosopumilus maritimus [Cooke 2012]
- 2-hydroxyethylphosphonate + O2 => methylphosphonate + HCO3- (the pro-(R) hydrogen at C2 of 2-hydroxyethylphosphonate is quantitatively incorporated by enzyme MPnS into methylphosphonate. AN irreversible step involving O2); Nitrosopumilus maritimus [Peck 2017]

Metals and ions:
- Fe2+ (a mononuclear non-heme iron-dependent enzyme. MPnS contains iron-binding residues at only the two histidines, raising the specter that either MPnS is a 2-His only enzyme or that the third ligand is not well conserved in the alignment); Nitrosopumilus maritimus [Peck 2017]
- Fe2+ (a non-heme iron oxygenase, Fe2+ is required for catalysis); Streptomyces viridochromogenes [Peck 2015]
- Fe2+ (dependent on); Nitrosopumilus maritimus [Yan 2020]
- Fe2+ (required); Nitrosopumilus maritimus [Wang 2019]
- Iron (Fe(II)-dependent oxygenase that cleaves the unactivated C-C bond of 2-hydroxyethylphosphonate); Nitrosopumilus maritimus [Metcalf 2012]
- Iron (non-heme iron-dependent enzyme); Nitrosopumilus maritimus [Cooke 2012]

KM:
- steady-state Michaelis-Menten kinetics of mutant E176H; Streptomyces viridochromogenes [Peck 2015]
- 0.0045 mM for 2-hydroxyethylphosphonate (temperature not specified in the publication, pH not specified in the publication); Nitrosopumilus maritimus [Cooke 2012]
- 0.0065 mM for (S)-2-hydroxyethylphosphonate (temperature not specified in the publication, pH not specified in the publication); Nitrosopumilus maritimus [Cooke 2012]
- 0.0071 mM for (R)-2-hydroxyethylphosphonate (temperature not specified in the publication, pH not specified in the publication); Nitrosopumilus maritimus [Cooke 2012]

kcat:
- 0.17 s-1 for (R)-2-hydroxyethylphosphonate (temperature not specified in the publication, pH not specified in the publication); Nitrosopumilus maritimus [Cooke 2012]
- 0.17 s-1 for (S)-2-hydroxyethylphosphonate (temperature not specified in the publication, pH not specified in the publication); Nitrosopumilus maritimus [Cooke 2012]
- 0.18 s-1 for 2-hydroxyethylphosphonate (temperature not specified in the publication, pH not specified in the publication); Nitrosopumilus maritimus [Cooke 2012]

kcat/KM:
- 24 mM-1 s-1 for (R)-2-hydroxyethylphosphonate (temperature not specified in the publication, pH not specified in the publication); Nitrosopumilus maritimus [Cooke 2012]
- 26 mM-1 s-1 for (S)-2-hydroxyethylphosphonate (temperature not specified in the publication, pH not specified in the publication); Nitrosopumilus maritimus [Cooke 2012]
- 40 mM-1 s-1 for 2-hydroxyethylphosphonate (temperature not specified in the publication, pH not specified in the publication); Nitrosopumilus maritimus [Cooke 2012]

Function:
- apo MPnS homology modeling using the crystal structure of Cd2+-substituted HEPD, EC 1.13.11.72, in complex with substrate 2-hydroxyethylphosphonate, PDB ID 3GBF; Nitrosopumilus maritimus [Peck 2017]
- evolution (2-hydroxyethylphosphonate dioxygenase (HEPD, EC 1.13.11.72) and methylphosphonate synthase (MPnS) are non-heme iron oxygenases that both catalyze the carbon-carbon bond cleavage of 2-hydroxyethylphosphonate but generate different products. Both HEPD and MPnS generate a methylphosphonate radical. Substrate labeling experiments lead to a mechanistic hypothesis in which the fate of a common intermediate determines product identity, overview. Primary sequences and homology modeling suggest that the architectures of the active sites of HEPD and MPnS are similar); Streptomyces viridochromogenes [Peck 2015]
- evolution (one group of mononuclear non-heme iron-dependent enzymes includes 2-hydroxyethylphosphonate dioxygenase (HEPD, EC 1.13.11.72) and methylphosphonate synthase (MPnS) that both carry out the oxidative cleavage of the carbon-carbon bond of 2-hydroxyethylphosphonate but generate different products. Common properties include the initial substrate oxidation by a ferric-superoxo-intermediate and a second oxidation by a ferryl species. Sequence homology between HEPD and MPnS combined with identical requirements for catalysis suggests a consensus mechanism in which product identity is determined by branching at an intermediate in the catalytic cycle); Nitrosopumilus maritimus [Peck 2017]

Variants:
- E176H (site-directed mutagenesis, the HEPD, EC 1.13.11.72, mutant is bifunctional exhibiting the activity of both 2-hydroxyethylphosphonate dioxygenase (HEPD) and methylphosphonate synthase (MPnS). The product distribution of the mutant is sensitive to a substrate isotope effect, consistent with an isotope-sensitive branching mechanism involving a common intermediate. The introduced histidine does not coordinate the active site metal, unlike the iron-binding glutamate it replaces. More HEPD activity is observed when the reaction is carried out with (R)-2-[2-2H1]-hydroxyethylphosphonate); Streptomyces viridochromogenes [Peck 2015]
- Q152D (the mutant shows weakened activity compared to the wild type enzyme); Nitrosopumilus maritimus [Yan 2020]
- Q152E (inactive); Nitrosopumilus maritimus [Yan 2020]
- Q152H (the mutant shows weakened activity compared to the wild type enzyme); Nitrosopumilus maritimus [Yan 2020]

Crystal structure:
- purified recombinant enzyme mutant E176H, X-ray diffraction structure determination and analysis at 1.75 A resolution; Streptomyces viridochromogenes [Peck 2015]

Cloning:
- expression in Escherichia coli; Nitrosopumilus maritimus [Metcalf 2012]
- recombinant expression of the mutant enzyme in Escherichia coli; Streptomyces viridochromogenes [Peck 2015]

Purification:
- recombinant mutant enzyme from Escherichia coli; Streptomyces viridochromogenes [Peck 2015]

Names used:
- methylphosphonate synthase; Streptomyces viridochromogenes, Nitrosopumilus maritimus [Peck 2015, Peck 2017]
- mpnS; Nitrosopumilus maritimus, Streptomyces viridochromogenes [Cooke 2012, Metcalf 2012, Peck 2015, Peck 2017, Yan 2020, Wang 2019]

References:
[Cooke 2012] Cooke, H.A.; Peck, S.C.; Evans, B.S.; van der Donk, W.A. Mechanistic investigation of methylphosphonate synthase, a non-heme iron-dependent oxygenase (2012), J. Am. Chem. Soc., 134, 15660-15663.
[Metcalf 2012] Metcalf, W.; Griffin, B.; Cicchillo, R.; Gao, J.; Janga, S.; Cooke, H.; Circello, B.; Evans, B.; Martens-Habbena, W.; Stahl, D.; Van Der Donk, W. Synthesis of methylphosphonic acid by marine microbes: A source for methane in the aerobic ocean (2012), Science, 337, 1104-1107.
[Peck 2015] Peck, S.C.; Chekan, J.R.; Ulrich, E.C.; Nair, S.K.; van der Donk, W.A. A common late-stage intermediate in catalysis by 2-hydroxyethyl-phosphonate dioxygenase and methylphosphonate synthase (2015), J. Am. Chem. Soc., 137, 3217-3220 .
[Peck 2017] Peck, S.C.; van der Donk, W.A. Go it alone four-electron oxidations by mononuclear non-heme iron enzymes (2017), J. Biol. Inorg. Chem., 22, 381-394 .
[Yan 2020] Yan, J.F.; Chen, S.L. How to produce methane precursor in the upper ocean by an untypical non-heme Fe-dependent methylphosphonate synthase? (2020), ChemPhysChem, 21, 385-396 .
[Wang 2019] Wang, B.; Cao, Z.; Rovira, C.; Song, J.; Shaik, S. Fenton-derived OH radicals enable the MPnS enzyme to convert 2-hydroxyethylphosphonate to methylphosphonate Insights from ab initio QM/MM MD simulations (2019), J. Am. Chem. Soc., 141, 9284-9291 .